7-cyano-7-deazaguanine biosynthesis in Staphylococcus aureus (strain NCTC 8325 / PS 47)

Class: Purine metabolism

Member: 7-cyano-7-deazaguanine synthase, gene queC (SAOUHSC_00721), UniProt Q2G1X6, EC 6.3.4.20
  7-carboxy-7-carbaguanine + NH4(+) + 2 ATP => 7-cyano-7-carbaguanine + 2 AMP + 2 diphosphate + 2 H(+) [RHEA:27982]
  7-carboxy-7-carbaguanine + ATP + H(+) => 7-carboxyadenylyl-7-carbaguanine + diphosphate [RHEA:85175]
  7-carboxyadenylyl-7-carbaguanine + NH4(+) => 7-amido-7-carbaguanine + AMP + 2 H(+) [RHEA:85179]
  7-amido-7-carbaguanine + ATP => 7-iminomethyladenylyl-7-carbaguanine + diphosphate [RHEA:85183]
  7-iminomethyladenylyl-7-carbaguanine => 7-cyano-7-carbaguanine + AMP + H(+) [RHEA:85187]
  Cofactors: Zn(2+)
  Function: Catalyzes the ATP-dependent conversion of 7-carboxy-7-deazaguanine (CDG) to 7-cyano-7-deazaguanine (preQ(0)).
  Evidence for the pathway: by sequence model
